MAPK/ERK Signaling Pathway in Hepatocellular Carcinoma
MAPK/ERK Signaling Pathway in Hepatocellular Carcinoma. Hyuk Moon, et al. Cancers (Basel). 2021 Jun;13(12):3026. PMC8234271, F1

The MAPK/ERK signaling pathway.

Automatic matches of the figure's words to Homo sapiens gene names (unchecked): KIT, EGFR, GRB2
